AMP-Activated Protein Kinase – A Ubiquitous Signalling Pathway with Key Roles in the Cardiovascular System
AMP-Activated Protein Kinase – A Ubiquitous Signalling Pathway with Key Roles in the Cardiovascular System. Ian P. Salt, et al. Circ Res. ;120(11):1825-1841. PMC5447810, F5

Physiological activators of AMPK in ECs include hypoxia/ischemia, shear stress, adiponectin, thrombin, bradykinin and VEGF (synthesis of which is stimulated by AMPK in other tissues). AMPK is reported to stimulate VSMC relaxation through: (i) increased NO synthesis and possibly endothelium-dependent hypopolarising factor (EDHF); (ii) inhibition of MYPT1/MLC phosphorylation and Ca2+ levels in VSMCs, reported to be mediated by reduced RhoA activity and increased sarco/endoplasmic Ca2+ ATPase (SERCA) activity respectively. AMPK activation in ECs stimulates proliferation and migration, whereas in VSMCs, proliferation and migration are inhibited, associated with p53 phosphorylation, Rb dephosphorylation and p27(Kip1) stabilisation. AMPK also inhibits VSMC calcification by reducing Runx2 and pro-inflammatory signalling pathways leading to leukocyte adhesion and cytokine/chemokine synthesis.
